Malathion
Chironomus tentans, Comparative Toxicogenomics Database, MeSH D008294

Malathion results in decreased activity of protein:
- ACHE (PMID 11534899)
